Complex: Tiam2-PAR-3-aPKC-PAR-6-Rac1-GTP complex
Organism: Rattus norvegicus
Source: CORUM 5.0

Subunits:
- 
- Pard3
- Pard6a
- Rac1
- Tiam2